Organism: Bacillus thuringiensis subsp. konkukian (strain 97-27)

Sub-pathway: L-glutamate 5-semialdehyde from L-glutamate
Step 1 of 2: Glutamate 5-kinase, gene proB (BT9727_2731), UniProt Q6HHC1, EC 2.7.2.11
  L-glutamate + ATP = L-glutamyl 5-phosphate + ADP [RHEA:14877]
  Location: Cytoplasm
  Evidence for the pathway: by sequence model
Step 2 of 2: Gamma-glutamyl phosphate reductase, gene proA (BT9727_2730), UniProt Q6HHC2, EC 1.2.1.41
  L-glutamate 5-semialdehyde + phosphate + NADP(+) = L-glutamyl 5-phosphate + NADPH + H(+) [RHEA:19541]
  Location: Cytoplasm
  Evidence for the pathway: by sequence model

Pathway: L-proline biosynthesis (amino-acid biosynthesis) in Bacillus thuringiensis subsp. konkukian (strain 97-27).
